MNXR161879: Phospholipid: diacylglycerol acyltransferase (16:0/20:4(5Z,8Z,11Z,14Z)/16:0)

Reaction: 1,2-Diacyl-sn-glycerol(16:0/20:4(5Z,8Z,11Z,14Z)) (MNXM1091516) + Phosphatidylethanolamine(18:1(9Z)/16:0) (MNXM1093876) = Triacylglycerol (16:0/20:4(5Z,8Z,11Z,14Z)/16:0) (MNXM1094179) + 1-Oleoylglycerophosphoethanolamine (Delta 9) (MNXM9584)
Not balanced or not checked.

The same reaction in each source database:
- BiGG PLDAGAT_PALM_ARA_PALM_PE_13_c (Phospholipid: diacylglycerol acyltransferase (16:0/20:4(5Z,8Z,11Z,14Z)/16:0)): 1-Acyl-sn-glycero-3-phosphoethanolamine (n-C18:1) + Triacylglycerol (16:0/20:4(5Z,8Z,11Z,14Z)/16:0) = 1,2-Diacyl-sn-glycerol(16:0/20:4(5Z,8Z,11Z,14Z)) + Phosphatidylethanolamine(18:1(9Z)/16:0)
